Relations of Homo sapiens LDLRAP1 in Comparative Toxicogenomics Database, through Pathway Commons
Pathway Commons computed the links between genes from records about chemicals. Many just mean that two genes share a chemical or a treatment in the cited papers.

LDLRAP1 has its expression controlled by INS [PMID 28628672]; NOG [PMID 27188386].
LDLRAP1 is affected by (-)-demecolcine [PMID 23649840]; 3-isobutyl-1-methyl-7H-xanthine [PMID 28628672]; Arsenic [PMID 25304211]; Delta(9)-tetrahydrocannabinol [PMID 32103029]; FR900359 [PMID 37730182]; Lactic Acid [PMID 30851411]; N(alpha)-methyl-L-tryptophan [PMID 31054353]; S-(1,2-dichlorovinyl)-L-cysteine [PMID 35811015]; Vincristine [PMID 23649840]; all-trans-retinoic acid [PMID 33167477]; benzo[a]pyrene [PMID 27901495]; bisphenol A [PMID 33376534]; bisphenol F [PMID 28628672]; calcitriol [PMID 16002434]; cisplatin [PMID 27392435, 27594783]; daidzein [PMID 27424125]; daidzein 7-O-beta-D-glucoside [PMID 27424125]; dexamethasone [PMID 28628672]; dorsomorphin [PMID 27188386]; doxorubicin [PMID 29803840]; entinostat [PMID 26272509, 27188386]; ethyl methanesulfonate [PMID 23649840]; formaldehyde [PMID 23649840]; genistein [PMID 27424125]; genistein 7-O-beta-D-glucoside [PMID 27424125].
LDLRAP1 is affected by glycitein [PMID 27424125]; glycitin [PMID 27424125]; indometacin [PMID 28628672]; lipopolysaccharide [PMID 26582142, 35811015]; methyl methanesulfonate [PMID 23649840]; paracetamol [PMID 22230336, 33387578]; potassium dichromate [PMID 23718831]; trichostatin A [PMID 15901671, 24935251, 26272509, 27188386]; valproic acid [PMID 15901671, 21427059, 25979313, 26272509, 27188386, 29501571].